Compound: 7(1)-Hydroxychlorophyll a
KEGG compound C18151
Also called: 7-Hydroxymethylchlorophyll a

Properties:
* Formula: C55H72MgN4O6
* Exact mass: 908.5302
* Mol weight: 909.49

Reactions:
* 7(1)-Hydroxychlorophyll a + NAD+ <=> Chlorophyll b + NADH + H+ (R09069, EC 1.1.1.294)
* 7(1)-Hydroxychlorophyll a + NADP+ <=> Chlorophyll b + NADPH + H+ (R09070, EC 1.1.1.294)
* 7(1)-Hydroxychlorophyll a + 2 Reduced ferredoxin + 2 H+ <=> Chlorophyll a + 2 Oxidized ferredoxin + H2O (R09071, EC 1.17.7.2)

Pathways:
* Porphyrin metabolism (map00860)
* Metabolic pathways (map01100)
* Biosynthesis of secondary metabolites (map01110)

Cross-references:
* PubChem: 96024368
* ChEBI: 76032
